MNXR147936: site-specific DNA-methyltransferase (adenine-specific)

Reaction: S-adenosyl-L-homocysteine (MNXM1102167) + H(+) (MNXM1) + DNA 6-methylaminopurine (MNXM731689) = S-adenosyl-L-methionine (MNXM1363767) + DNA adenine (MNXM726873)
Mass and charge balanced.
EC numbers: 2.1.1.72 (site-specific DNA-methyltransferase (adenine-specific))

The same reaction in each source database:
- KEGG R02961: S-Adenosyl-L-methionine + DNA adenine <=> S-Adenosyl-L-homocysteine + DNA 6-methylaminopurine
